MNXR149160: lacto-N-biosidase

Reaction: lactose + Lacto-N-biose = Lc4 + H2O
Not balanced or not checked.
Compounds:
- lactose (MNXM1104432; chebi:17716), C12H22O11, charge 0, SMILES OC[C@H]1O[C@@H](O[C@H]2[C@H](O)[C@@H](O)C(O)O[C@@H]2CO)[C@H](O)[C@@H](O)[C@H]1O
- Lacto-N-biose (MNXM1106996; keggG:G00284)
- Lc4 (MNXM733645; keggG:G00395)
- H2O (WATER; mnx:WATER), H2O, charge 0, SMILES [H]O[H]
EC numbers: 3.2.1.140 (lacto-N-biosidase)

The same reaction in each source database:
- KEGG R06116: Lc4 + H2O <=> Lacto-N-biose + Lactose
